Pathway figure: Regulatory mechanism of LA1 on the activation of TLR4 pathway
Paper: Leukadherin-1-Mediated Activation of CD11b Inhibits LPS-Induced Pro-inflammatory Response in Macrophages and Protects Mice Against Endotoxic Shock by Blocking LPS-TLR4 Interaction. Xiaoying Yao, et al. Front Immunol. 2019;10:215. PMC6379471, Figure 8
Candidate Homo sapiens genes, from OCR of the figure and alias matching: TNF, TLR4, MAPK8, IL12B, IL6, MAPK3, MAPK9, MAPK12, IRF6, IL12A, NFKB1, IL1B, CSF2RA, MAPK1, MAPK10, MAPK13, MAPK11, MAPK14

Caption: The regulatory mechanism of LA1 on the activation of TLR4 pathway. This schematic shows that activation of CD11b by LA1 induces endocytosis of TLR4 and subsequently, to a certain degree, blocks the interaction of LPS with TLR4 which can decrease activation of TLR4 pathway and inflammation.
